diazoxon
Homo sapiens, Comparative Toxicogenomics Database, MeSH C000912

Diazoxon results in increased expression of mRNA:
- IL1B, PDGFA, TNF (PMID 30978295)

Diazoxon metabolite results in increased activity of protein:
- ACHE (PMID 34374289)

Diazoxon results in decreased activity of protein:
- ACHE (PMID 30978295)

Diazoxon binds to protein:
- ALB (PMID 15525694)

Diazoxon metabolite affects the activity of protein:
- TP53 (PMID 35435491)

Interactions in context:
- [[Chlorine co-treated with Diazinon] results in increased abundance of diazoxon] which results in decreased activity of ACHE protein (PMID 34374289)
- ALB protein results in decreased susceptibility to diazoxon (PMID 20211614)
- ALB protein results in decreased susceptibility to [diazoxon results in decreased activity of BCHE protein] (PMID 20211614)
- ALB protein results in increased hydrolysis of diazoxon (PMID 20211614)
- PON1 gene polymorphism affects the hydrolysis of diazoxon (PMID 10898114)
- PON1 gene polymorphism results in decreased hydrolysis of diazoxon (PMID 12563177)
- PON1 protein affects the metabolism of diazoxon (PMID 15924216)
- PON1 protein polymorphism affects the metabolism of diazoxon (PMID 15924216, 19071155)
- PON1 protein polymorphism affects the reaction [PON1 protein results in increased hydrolysis of diazoxon] (PMID 19446239)
- PON1 protein polymorphism results in decreased susceptibility to diazoxon (PMID 19071155)
- PON1 protein polymorphism results in increased hydrolysis of diazoxon (PMID 19371602)
- PON1 protein results in decreased susceptibility to diazoxon (PMID 20221869, 20981111, 23123254)
- PON1 protein results in increased hydrolysis of diazoxon (PMID 10898114, 12563177, 19371602)

Effects on cell and tissue processes:
- diazoxon results in decreased calcium ion import, in Neurons, Cell Line, Tumor (PMID 36347328)
